Ligand: α-CGRP
Type: peptide

Targets:
- ACKR3 [Ackr3] (agonist; pEC50 8.5; rat; Dose dependant increase of cAMP; PMID 8554605)
- AM1 receptor [Calcrl|Ramp2] (agonist, full agonist; pIC50 6.6; rat; PMID 10767413)
- AM2 receptor [Calcrl|Ramp3] (agonist, full agonist; pIC50 7.3-7.6; mouse; PMID 14609735)
- AM2 receptor [Calcrl|Ramp3] (agonist, full agonist; pIC50 7.7; rat; PMID 10854696)
- CGRP receptor [Calcrl|Ramp1] (agonist, full agonist; pIC50 8.2-8.9; rat; PMID 10854696, 10342881, 10767413, 11556887)
- CGRP receptor [Calcrl|Ramp1] (agonist, full agonist; pIC50 8.2; mouse; PMID 14609735)